sep03018 in Staphylococcus epidermidis ATCC 12228
Subsystem of Genome-scale metabolic model of Staphylococcus epidermidis ATCC 12228 (BioModels MODEL2012220002), a genome-scale metabolic model of Staphylococcus epidermidis ATCC 12228. It holds 4 reactions and 9 genes.

1. Dihydroneopterin triphosphate pyrophosphatase (DNTPPA), EC 3.6.1.67
   2-Amino-4-hydroxy-6-(erythro-1,2,3-trihydroxypropyl)dihydropteridine triphosphate + H2O → Dihydroneopterin monophosphate + H+ + Diphosphate  (cytosol)
   Genes: NP_763630.1 or NP_764725.1 or NP_765016.1 or NP_765595.1
   Rhea 25302, 25303; KEGG R04638; MetaNetX MNXR97680, MNXR1717

2. Dihydroneopterin monophosphate dephosphorylase (DNMPPA), EC 3.6.1.-
   Dihydroneopterin monophosphate + H2O → Dihydroneopterin + Phosphate  (cytosol)
   Genes: NP_763630.1 or NP_763692.1 or NP_764725.1
   Rhea 25306, 25307; KEGG R04621; MetaNetX MNXR126238, MNXR1716

3. Enolase (ENO), EC 4.2.1.11
   D-Glycerate 2-phosphate ⇌ H2O + Phosphoenolpyruvate  (cytosol)
   Genes: NP_764116.1
   Rhea 10164, 10165; KEGG R00658; MetaNetX MNXR97932, MNXR1898

4. ATP maintenance requirement (ATPM), EC 3.6.1.15, 3.6.1.3, 3.6.1.5, 3.6.1.8, 3.6.3.1, 3.6.3.10, 3.6.3.11, 3.6.3.12, 3.6.3.14, 3.6.3.15, 3.6.3.16, 3.6.3.17, 3.6.3.18, 3.6.3.19, 3.6.3.2, 3.6.3.20, 3.6.3.21, 3.6.3.22, 3.6.3.23, 3.6.3.24, 3.6.3.25, 3.6.3.26, 3.6.3.27, 3.6.3.28, 3.6.3.29, 3.6.3.3, 3.6.3.30, 3.6.3.31, 3.6.3.32, 3.6.3.33, 3.6.3.34, 3.6.3.35, 3.6.3.36, 3.6.3.37, 3.6.3.38, 3.6.3.39, 3.6.3.4, 3.6.3.40, 3.6.3.41, 3.6.3.42, 3.6.3.43, 3.6.3.44, 3.6.3.46, 3.6.3.47, 3.6.3.48, 3.6.3.49, 3.6.3.5, 3.6.3.50, 3.6.3.51, 3.6.3.52, 3.6.3.53, 3.6.3.54, 3.6.3.6, 3.6.3.7, 3.6.3.8, 3.6.3.9, 3.6.4.1, 3.6.4.10, 3.6.4.11, 3.6.4.12, 3.6.4.13, 3.6.4.2, 3.6.4.3, 3.6.4.4, 3.6.4.5, 3.6.4.6, 3.6.4.7, 3.6.4.8, 3.6.4.9
   ATP + H2O → ADP + H+ + Phosphate  (cytosol)
   Genes: NP_764451.1 or NP_764822.1 or NP_765827.1
   Rhea 13065, 13066; KEGG R00086; MetaNetX MNXR96131